Transport systems of one family in the Transporter Classification Database (Putative transport proteins).

Uncharacterized protein of 406 aas and 5 TMSs
  Example: UP of Candidatus Wolfebacteria bacterium
  Protein: AKM77858 - AKM77858.1 hypothetical protein UX70_C0001G0121 - Candidatus Wolfebacteria bacterium GW2011_GWB1_47_1 - 5 TMS

Uncharacterized protein of 383 aas and 5 TMSs
  Example: UP of Coleofasciculus chthonoplastes
  Protein: EDX76605 - EDX76605.1 hypothetical protein MC7420_4861 - Coleofasciculus chthonoplastes PCC 7420 - 5 TMS

Putative serine endopeptidase of 345 aas and 4 TMSs.
  Example: Endopeptidase of Methylobacillus rhizosphaerae
  Protein: WP_089376263 - WP_089376263.1 serine endopeptidase - Methylobacillus rhizosphaerae - 3 TMS

Uncharacterized protein of 276 aas and 0 - 3 TMSs with a C-terminal zinc-ribbon domain, characteristic of this family
  Example: UP of Candidatus Stoquefichus
  Protein: WP_050638205.1 - zinc-ribbon domain-containing protein - Candidatus Stoquefichus sp. SB1

Uncharacterized double zinc ribbon family protein of 360 aas and 4 - 5 TMSs.
  Example: UP of Burkholderia pseudomallei
  Protein: WP_038794236.1 - double zinc ribbon family protein - Burkholderia pseudomallei - 5 TMS

This is The Uncharacterized Prokaryotic 5 TMS Protein-2 (UPP2) Family (TC 9.B.250).